One subsystem of iZ_1308, a genome-scale metabolic model of Escherichia coli O157:H7 str. EDL933: 1 reaction and 6 genes.

- H2O + 2 H+ + Urea -> CO2 + 2 Ammonium in the cytosol. Urease (EC 3.5.1.5), encoded by (ureB or ureB_2) and (ureC or ureC_2) and (ureA or ureA_2).

Subsystem: Urea Cycle